Pathway: ubiquinone biosynthesis
Organism: Saccharophagus degradans (strain 2-40 / ATCC 43961 / DSM 17024)

Class: Cofactor biosynthesis

Member: 3-demethoxyubiquinol 3-hydroxylase, gene coq7 (Sde_0758), UniProt Q21MQ9, EC 1.14.99.60
  a 5-methoxy-2-methyl-3-(all-trans-polyprenyl)benzene-1,4-diol + AH2 + O2 = a 3-demethylubiquinol + A + H2O [RHEA:50908]
  Cofactors: Fe cation
  Location: Cell membrane; Peripheral membrane protein
  Evidence for the pathway: by sequence model
Member: 4-hydroxybenzoate octaprenyltransferase, gene ubiA (Sde_3837), UniProt Q21DY7, EC 2.5.1.39
  all-trans-octaprenyl diphosphate + 4-hydroxybenzoate = 4-hydroxy-3-(all-trans-octaprenyl)benzoate + diphosphate [RHEA:27782]
  Cofactors: Mg(2+)
  Location: Cell inner membrane; Multi-pass membrane protein
  Function: Catalyzes the prenylation of para-hydroxybenzoate (PHB) with an all-trans polyprenyl group. Mediates the second step in the final reaction sequence of ubiquinone-8 (UQ-8) biosynthesis, which is the condensation of the polyisoprenoid side chain with PHB, generating the first membrane-bound Q intermediate 3-octaprenyl-4-hydroxybenzoate.
  Evidence for the pathway: by sequence model
Member: 3-octaprenyl-4-hydroxybenzoate carboxy-lyase, gene ubiD (Sde_3657), UniProt Q21EG7, EC 4.1.1.98
  a 4-hydroxy-3-(all-trans-polyprenyl)benzoate + H(+) = a 2-(all-trans-polyprenyl)phenol + CO2 [RHEA:41680]
  Cofactors: prenylated FMN, Mn(2+)
  Location: Cell membrane; Peripheral membrane protein
  Evidence for the pathway: by sequence model
Member: Ubiquinone/menaquinone biosynthesis C-methyltransferase UbiE, gene ubiE (Sde_2700), UniProt Q21H69, EC 2.1.1.163, 2.1.1.201
  a 2-demethylmenaquinol + S-adenosyl-L-methionine = a menaquinol + S-adenosyl-L-homocysteine + H(+) [RHEA:42640]
  a 2-methoxy-6-(all-trans-polyprenyl)benzene-1,4-diol + S-adenosyl-L-methionine = a 5-methoxy-2-methyl-3-(all-trans-polyprenyl)benzene-1,4-diol + S-adenosyl-L-homocysteine + H(+) [RHEA:28286]
  Function: Methyltransferase required for the conversion of demethylmenaquinol (DMKH2) to menaquinol (MKH2) and the conversion of 2-polyprenyl-6-methoxy-1,4-benzoquinol (DDMQH2) to 2-polyprenyl-3-methyl-6-methoxy-1,4-benzoquinol (DMQH2).
  Evidence for the pathway: by sequence model
Member: Ubiquinone biosynthesis O-methyltransferase, gene ubiG (Sde_2150), UniProt Q21IR9, EC 2.1.1.222, 2.1.1.64
  a 3-demethylubiquinol + S-adenosyl-L-methionine = a ubiquinol + S-adenosyl-L-homocysteine + H(+) [RHEA:44380]
  a 3-(all-trans-polyprenyl)benzene-1,2-diol + S-adenosyl-L-methionine = a 2-methoxy-6-(all-trans-polyprenyl)phenol + S-adenosyl-L-homocysteine + H(+) [RHEA:31411]
  Evidence for the pathway: by sequence model
